A compound

## Properties
Formula: C22H25N2OS
Exact mass: 365.1688
Mol weight: 365.51

## Classification
Anatomical Therapeutic Chemical (ATC) classification > C CARDIOVASCULAR SYSTEM > C02 ANTIHYPERTENSIVES > C02B ANTIADRENERGIC AGENTS, GANGLION-BLOCKING > C02BA Sulfonium derivatives > C02BA01 Trimetaphan
Drug groups > Cardiovascular agent > DG01695  Ganglion-blocking antiadrenergic > DG00251  Trimetaphan

The compound described above: Trimethaphan
KEGG compound C07174

## Comment
ATC code: C02BA01
Drug group: DG00251

## Cross-references
CAS: 7187-66-8
PubChem: 9383
NIKKAJI: J209.355C
